Decabromodiphenyl oxide
KEGG compound C19383

Properties:
Formula: C12Br10O
Exact mass: 949.1783
Mol weight: 959.17

Cross-references:
CAS: 1163-19-5
PubChem: 124490055
